Organism: Homo sapiens

Steps in order:

Reaction 1: (R)-3-hydroxybutanoate + NAD+ ↔ acetoacetate + NADH + H+
(R)-3-hydroxybutanoate + NAD+ <=> NADH + H+ + acetoacetate
Takes place in: cytosol
Catalyst: BDH | 3-hydroxybutyrate dehydrogenase type 2 (BDH2) (EC 1.1.1.30)
Where:
  BDH = complex of 4 BDH (BDH1)
Evidence (PubMed): 1639787, 16380372
Followed by: step 2

Reaction 2: succinyl-CoA + acetoacetate → succinate + acetoacetyl-CoA
succinyl-CoA + acetoacetate → acetoacetyl-CoA + succinate
Takes place in: cytosol
Catalyst: Scot-S (OXCT1) [mitochondrion] (EC 2.8.3.5)
Evidence (PubMed): 6016620
Followed by: step 3

Reaction 3: 2 acetyl-CoA ↔ acetoacetyl-CoA + coenzyme A
2 acetyl-CoA <=> coenzyme A + acetoacetyl-CoA
Takes place in: cytosol
Catalyst: 3-ketoacyl-CoA thiolase, peroxisomal (ACAA1) [peroxisome] | cytosolic acetyl-CoA acetyltransferase | mitochondrial acetyl-CoA acetyltransferase; activated by Na+; activated by K+ | trifunctional enzyme beta subunit, mitochondrial precursor (HADHB) [mitochondrion] (EC 2.3.1.9)
Where:
  cytosolic acetyl-CoA acetyltransferase = complex of 4 acetyl-CoA acetyltransferase (ACAT2)
  mitochondrial acetyl-CoA acetyltransferase = complex of 4 acetyl-CoA acetyltransferase monomer (ACAT1)
Evidence (PubMed): 15733928, 17371050

Members (7): ACAA1, ACAT1, ACAT2, BDH1, BDH2, HADHB, OXCT1

Name of the pathway: ketolysis
HumanCyc (Pathway Commons 12) REACT_59

This pathway describes the conversion of ketone bodies, acetoacetate and β-hydroxybutyrate, to acetyl-CoA which feeds into the TCA cycle and oxidative phosphorylation for mitochondrial generation of ATP. This is a more efficient energy storage molecule than glucose and ketone body degradation results in lower production of reactive oxygen species and less mitochondrial stress (PMID 15048898). Heart, skeletal muscle under exertion and brain in starvation conditions use ketone bodies as a major energy storage molecule. Ketone bodies are mostly synthesized in the mitochondria of liver and exported from hepatocytes for circulation to metabolizing tissues. (PMID 14769483). Varous tissues internalize ketone bodies using a number of different monocarboxylate transporters from two distinct families. The SLC16 monocarboxylate family of transporters (MCT1-14) are lactate, pyruvate and ketone body proton-coupled twelve-transmembrane domain containing proteins (PMID 18668440). MCT1 is in non-neuronal cells including liver, heart, endothelial cells of cerebral microvasculature and astrocytes. MCT2 is expressed in heart and is the predominant monocarboxylate transporter in neurons. MCT4 appears to be specific for astrocytes (PMID 15953344). A sodium-coupled monocarboxylate transporter (SMCT1, SLC5A8) has also been experimentally proven to be a lactate and ketone body transporter specifically expressed in neurons (PMID 16805814). The major regulatory control of ketolysis is mediated at three points; adipocyte lipolysis controlled by the hs01328-monomer, entry of fatty acids into mitochondria by malonyl-coa inhibition of carnitine O-palmitoyltransferase 1 (hs03286), and transcriptional and post-translational regulation of the rate-limiting enzyme HMGCoA synthase (PMID 14769483). There is some evidence that increased utilizaton of ketone bodies as fuel may reduce oxidative stress and loss of neurons in animal models of neurodegenerative disorders including Parkinson's diseases and amyotrophic lateral sclerosis (ALS). In MPTP (1-Methyl-4-phenyl-1,2,3,6-tetrahydropyridine) treated mice exhibiting dopaminergic neuron loss and movement disorders, infusion of (R)-3-hydroxybutanoate ameliorated these effects by improving mitochondrial respiration and ATP production (PMID 12975474). Mice transgencially altered to develop ALS (SOD1-G93A) treated with (R)-3-hydroxybutanoate as well as a ketogenic diet, exhibited less motor neuron cell loss and resistance to rotenone induced neurotoxicity (PMID 16584562). Both caloric restriction and a high-fat, low carbohydrates (ketogenic) diet are being investigated as means to reduce oxidative damage to neurons (PMID 18845187).
Evidence (PubMed): 15953344, 14769483, 16805814, 15048898, 16584562, 18668440, 18845187, 12975474